Candidate Homo sapiens genes, from OCR of the figure and alias matching: IGF2R, IGF1, IGF2, EGF, IGF1R, EGFR, IRS1, MTOR, STAT3

Caption: Interactions of IGF and ERβ signaling pathways in malignancy. TNBC proliferation is regulated closely by a complex network of growth factor signaling pathways. It is well known that obesity and diabetes can increase insulin and insulin-like growth factor signaling, which in turn may stimulate specific receptors to drive the activation of downstream signaling pathways in TNBC. IGF-1 and IGF-2 bind receptors activating PI3K and Akt signaling and downstream mTOR activation that promotes protein synthesis, cell proliferation, and inhibition of apoptosis. In addition, EGFR is frequently overexpressed in TNBC and is stimulated by binding with epidermal growth factor (EGF). Cross-communication of EGFR signaling with ERβ may induce downstream signaling that contributes to tumor cell survival. ERβ is activated by estrogen (E2) and by synthetic estrogen receptor-selective ligands such as diarylpropionitrile (DPN) and can reportedly be modulated in part by breast cancer therapies such as toremifene, tamoxifen, and raloxifen. IGF-2 signaling may also promote acute phosphorylation of ERβ and late induction of ERβ transcription. Metformin, a common therapeutic used to manage diabetes mellitus type 2, has been demonstrated to be effective in partial suppression of TNBC by activating AMPK (which in turn inhibits mTOR downstream signaling) and/or by suppressing systemic insulin-like growth factor levels in vivo. Arrows represent a pathway of activation and solid lines represent inhibition. See text for details.
Paper: Estrogen Receptor-β and the Insulin-Like Growth Factor Axis as Potential Therapeutic Targets for Triple-Negative Breast Cancer. Nalo Hamilton, et al. Crit Rev Oncog. ;20(5-6):373-390. PMC5495464, FIG. 3
Pathway figure: Interactions of IGF and ERB signaling pathways in malignancy
